Reaction catalysed:
- (S)-beta-macrocarpene + 3 reduced [NADPH--hemoprotein reductase] + 3 O2 = zealexin A1 + 3 oxidized [NADPH--hemoprotein reductase] + 4 H2O + 4 H(+)
Rhea reactions: (S)-beta-macrocarpene + 3 reduced [NADPH--hemoprotein reductase] + 3 O2 = zealexin A1 + 3 oxidized [NADPH--hemoprotein reductase] + 4 H2O + 4 H(+) (RHEA:57544)
Cofactors recorded on its proteins: heme (1)

Swiss-Prot proteins (1 in 1 organisms):
- Zea mays (Maize): CYP71Z18 (B4FVP3)

This is EC 1.14.14.160, zealexin A1 synthase.
Other names: CYP71Z18
Class: Oxidoreductases (EC 1.-.-.-) > Acting on paired donors, with incorporation or reduction of molecular oxygen. The oxygen incorporated need not be derived from O2 (EC 1.14.-.-) > With reduced flavin or flavoprotein as one donor, and incorporation of one atom of oxygen (EC 1.14.14.-)
Comments:
- A cytochrome P450 (heme thiolate) enzyme characterized from maize.
- The enzyme sequentially oxidizes(S)-beta-macrocarpene via alcohol and aldehyde intermediates to form zealexin A1, a maize phytoalexin that provides biochemical protection against fungal infection.
